(DL)-glycerol-3-phosphatase 1 (RHR2, YIL053W, UniProt P41277); also called Related to HOR2 protein 2

Organism: Saccharomyces cerevisiae S288C
EC: 3.1.3.21
Location: Cytoplasm
General function: Involved in catalytic activity
Specific function: Glycerol 3-phosphate + H(2)O = glycerol + phosphate

Pathways
Glycerol metabolism (PW002407)

Reactions
Glycerol 3-phosphate + water => Glycerol + phosphate

Metabolites
Glycerol 3-phosphate; Glycerol; water; phosphate

Gene Ontology
Function: catalytic activity; hydrolase activity
Process: metabolic process

References
PMID 9169870, PMID 8662716, PMID 14562106, PMID 15166219, PMID 7500933, PMID 7895733, PMID 17287358, PMID 9038161, PMID 18407956